WPP domain-interacting protein
KEGG ortholog K27869
Symbol: WIP

Genes in model organisms:
- Arabidopsis thaliana (thale cress): WIP3, WIP1, WIP2
- Oryza sativa japonica (Japanese rice): 4336124, 4345933, 4347396
